# ACE
Organism: Homo sapiens
Identifier: P12821
Protein name: Angiotensin-converting enzyme

Regulation collected from pathway and interaction resources:
1. CSNK2A1 (Casein kinase II subunit alpha) activates ACE [Kinexus, PhosphoSite, SIGNOR, iPTMnet, phosphoELM; PMID 14615289, 12386153, 15569856, 16186248, 16476786, 21901117]
2. MYC (Myc proto-oncogene protein) inhibits ACE [SPIKE; PMID 17093053]
3. EGR1 (Early growth response protein 1) induces transcription of ACE [ExTRI, HOCOMOCO, PAZAR, RegNetwork, TFactS, TRED, TRRUST, DoRothEA confidence A; PMID 11713104, 12433834, 14679188, 18577431, 9737980]
4. AR (Androgen receptor) regulates transcription of ACE [HTRIdb; PMID 20610535]
5. CREM (cAMP-responsive element modulator) induces transcription of ACE [ExTRI, TRRUST, DoRothEA confidence D; PMID 8901568]
6. ETS1 (Protein C-ets-1) induces transcription of ACE [ExTRI, NTNU.Curated; PMID 18577431]
7. HIF1A (Hypoxia-inducible factor 1-alpha) induces transcription of ACE [ExTRI, Pavlidis2021, TRRUST, DoRothEA confidence D; PMID 19592460]
8. MYC (Myc proto-oncogene protein) induces transcription of ACE [DoRothEA-A, HTRI, HTRIdb, RegNetwork, TRED, DoRothEA confidence A; PMID 12695333]
9. POU4F2 (POU domain, class 4, transcription factor 2) induces transcription of ACE [GOA; PMID 26670484]
10. SP3 (Transcription factor Sp3) induces transcription of ACE [ExTRI, TRRUST, DoRothEA confidence D; PMID 14679188]
11. Transcription factors without a cited paper, each regulates transcription of ACE: CEBPA [PAZAR, RegNetwork, TRED, DoRothEA confidence A]
12. Small molecules without a cited paper, each acts on ACE: 5311 [CancerDrugsDB]
13. Phosphorylation at Ser1299 by CSNK2A1 [KEA, PhosphoSite, SIGNOR, phosphoELM; PMID 14615289, 12386153]
14. Binding partners, no direction known: EIF4G2 [CA1, Cui2007, Wang; PMID 10944120]

Intercellular roles and location: cell surface, cell surface enzyme, cell surface ligand, extracellular, intracellular, plasma membrane, plasma membrane transmembrane, receptor, secreted, transmembrane, transmembrane predicted
SIGNOR pathways: Focal segmental glomerulosclerosis